Regulon: TdcR regulon
Species: Escherichia coli K-12 MG1655
Database: RegulonDB 14.5
Description: During anaerobiosis, TdcR participates in controlling several genes involved in transport and metabolism of threonine and serine TdcR has a helix-turn-helix motif that shows 25% and 35% identity to the same motifs of the transcriptional regulators NtrC and Fis, respectively. It appears that due to the fact that the tdcR gene shows poor codon usage and a poor Shine-Dalgarno sequence, it is weakly expressed tdcR is transcribed alone and is located divergently in the genome from the operon (tdcABCD), whose transcription is activated by TdcR. The first gene of the operon codes for TdcA, a transcriptional regulator that probably interacts with TdcR to activate the transcription of the operon and these two proteins appear to function together with CRP and IHF, proteins that bend the DNA, for this activation tdc: "threonine dehydratase".
Encoded by: tdcR
Also called: TdcR; threonine dehydratase operon activator protein
Active forms: TdcR
Regulator type: transcription factor
Targets: 7 genes (7 activated, 0 repressed, 0 both)
Site symmetry: inverted-repeat
Sequences: binding site in capitals, flanks in lower case

Regulated transcription units and genes:
- tdcABCDEFG (promoter tdcAp): tdcA, DNA-binding transcriptional activator TdcA; tdcB, catabolic threonine dehydratase; tdcC, threonine/serine:H+ symporter TdcC; tdcD, propionate kinase; tdcE, 2-oxobutanoate formate-lyase/pyruvate formate-lyase 4; tdcF, putative enamine/imine deaminase; tdcG, L-serine deaminase III
    activator, site accacataacGAATGATGTTATcgccataaaa at -195.0 from the transcription start; strong evidence (binding of cellular extracts; site mutation). PMID 7928991
